PdxR regulon
Corynebacterium diphtheriae NCTC 13129, RegPrecise 3

Biological process: Pyridoxine biosynthesis
Effector: Pyridoxal-5-phosphate
Regulator family: GntR/MocR
Regulator locus tag: DIP0226
Regulog: PdxR - Corynebacteriaceae
Regulator type: Transcription factor
Regulation mode: activator
Size: 2 genes in 1 operons
Method: comparative genomics reconstruction; positions are relative to the first gene's start codon

Regulated operons:
Operon pdxS-pdxT
  Site: AAAGTGGTCT-(14)-AATTTGGATC-(7)-AGTCCACTTT at -71 (score 14.3)
  pdxS (DIP0227): Pyridoxine biosynthesis glutamine amidotransferase, synthase subunit (EC 2.4.2.-)
  pdxT (DIP0228): Pyridoxine biosynthesis glutamine amidotransferase, glutaminase subunit (EC 2.4.2.-)
